S-adenosyl-L-methionine:(2E,6E)-farnesoate O-methyltransferase
KEGG reaction R08147

## Equation
Farnesoic acid + S-Adenosyl-L-methionine <=> Methyl farnesoate + S-Adenosyl-L-homocysteine

## Compounds
  S-Adenosyl-L-methionine (C00019, C15H22N6O5S)
  S-Adenosyl-L-homocysteine (C00021, C14H20N6O5S)
  Farnesoic acid (C16502, C15H24O2)
  Methyl farnesoate (C16503, C16H26O2)

## Substrate-product pairs
  Farnesoic acid / Methyl farnesoate (RC00460)

## Pathways
  Insect hormone biosynthesis (map00981)
  Metabolic pathways (map01100)

## Modules
  Juvenile hormone biosynthesis, insects, farnesyl-PP => juvenile hormone III (M01047)

## Enzymes
  juvenile hormone-III synthase (EC 2.1.1.325)

## Orthologs
  juvenile hormone-III synthase (JHAMT, K10718)
  farsoic acid methyltransferase (FAMET, K15824)

## Cross-references
  RHEA: 43703
